Participants:
- (1S,4S)-4-[(4-hydroxyphenyl)methyl]-2,5-diazaspiro[bicyclo[3.2.1]octane-6,1'-cyclohexan]-4'-one [(1S,4S)-4-[(4-hydroxyphenyl)methyl]-2,5-diazaspiro[bicyclo[3.2.1]octane-6,1'-cyclohexan]-4'-one(1+)]: CHEBI:233175; formula C18H25N2O2, charge 1; SMILES O=C1CCC2(CC1)C[C@H]1C[NH+]2[C@@H](Cc2ccc(O)cc2)CN1
- S-adenosyl-L-methionine [S-adenosyl-L-methionine zwitterion]: CHEBI:59789; formula C15H23N6O5S, charge 1; SMILES C[S+](CC[C@H]([NH3+])C(=O)[O-])C[C@H]1O[C@@H](n2cnc3c(N)ncnc32)[C@H](O)[C@@H]1O
- (1S,4S)-4-[(4-methoxyphenyl)methyl]-2,5-diazaspiro[bicyclo[3.2.1]octane-6,1'-cyclohexan]-4'-one [(1S,4S)-4-[(4-methoxyphenyl)methyl]-2,5-diazaspiro[bicyclo[3.2.1]octane-6,1'-cyclohexan]-4'-one(1+)]: CHEBI:233177; formula C19H27N2O2, charge 1; SMILES COc1ccc(C[C@H]2CN[C@@H]3C[NH+]2C2(CCC(=O)CC2)C3)cc1
- S-adenosyl-L-homocysteine [S-adenosyl-L-homocysteine zwitterion]: CHEBI:57856; formula C14H20N6O5S, charge 0; SMILES Nc1ncnc2c1ncn2[C@@H]1O[C@H](CSCC[C@H]([NH3+])C(=O)[O-])[C@@H](O)[C@H]1O
- H(+) [hydron]: CHEBI:15378; formula H, charge 1; SMILES [H+]
Reaction SMILES (left to right): O=C1CCC2(CC1)C[C@H]1C[NH+]2[C@@H](CC2=CC=C(O)C=C2)CN1.C[S+](CC[C@H]([NH3+])C(=O)[O-])C[C@H]1O[C@@H](N2C=NC3=C2N=CN=C3N)[C@H](O)[C@@H]1O>>COC1=CC=C(C[C@H]2CN[C@@H]3C[NH+]2C2(CCC(=O)CC2)C3)C=C1.NC1=NC=NC2=C1N=CN2[C@@H]1O[C@H](CSCC[C@H]([NH3+])C(=O)[O-])[C@@H](O)[C@H]1O.[H+]
Status: approved, chemically balanced.

Enzymes curated in Swiss-Prot (1 proteins, 1 organisms):
- Cladobotryum sp: FrzF, O-methyltransferase FrzF (A0A7T8J1Z8; physiological direction left-to-right; experimental; PMID:33372776)

Literature: PMID:33372776

These participants make up RHEA:83591: (1S,4S)-4-[(4-hydroxyphenyl)methyl]-2,5-diazaspiro[bicyclo[3.2.1]octane-6,1'-cyclohexan]-4'-one + S-adenosyl-L-methionine = (1S,4S)-4-[(4-methoxyphenyl)methyl]-2,5-diazaspiro[bicyclo[3.2.1]octane-6,1'-cyclohexan]-4'-one + S-adenosyl-L-homocysteine + H(+)
